Pathway figure: Control of autophagy
Paper: All-you-can-eat: autophagy in neurodegeneration and neuroprotection. Philipp A Jaeger, et al. Mol Neurodegener. 2009;4:16-16. PMC2679749, Figure 3
Candidate Homo sapiens genes, from OCR of the figure and alias matching: FOXO3, EIF2A, E2F4, MTOR

Caption: Control of autophagy. Autophagy is a major housekeeping pathway and under the control of many different signaling cascades. Mammalian Target of rapamycin (mTOR) plays a central role in the regulation of autophagic activity as it integrates signaling from different sensors of cellular homeostasis. When mTOR is active in yeast it keeps an important ULK1 binding partner (ATG13) phosphorylated, thus inhibiting the induction of autophagy. While signals indicating abundant nutritional and trophic support activate mTOR (and deactivate autophagy), signals of starvation or other stressors inhibit mTOR (and activate autophagy). Autophagy can be directly stimulated by intracellular debris (such as unfolded proteins and damaged organelles) or by indicators of an overwhelmed ubiquitin-proteasome system (UPS). Also certain pathogens activate autophagy. Autophagy can be directly inhibited by genetic ablation of important Atg genes, inhibitors of the class III PI3K-complex (WM, 3-MA), high nutrient levels, and inositol signaling. More recently screenings of small compound libraries have yielded inducers and inhibitors of autophagy, both mTOR dependent and independent. And last, transcriptional regulators, such as p53, eIF2α, E2F4, or FOXO3 regulate autophagy by controlling the expression levels of many Atg genes. For further details, please refer to the text.
